Possible Homo sapiens genes, matched automatically to the figure's text: NLRP3, TBK1, TLR4, KEAP1, TRPV1, CTNNB1, JUN

Caption: Role of Esketamine/ketamine in immune inflammation. In multiple organ systems such as the brain, heart, liver, and lungs, ketamine and esketamine exert protective effects through anti‐inflammatory, antioxidant, and regulation of specific signaling pathways (e.g., inhibition of NF‐κB and activation of Nrf2/HO‐1, etc.). Clinical studies have shown that they can alleviate perioperative neurocognitive disorders, inhibit the release of myocardial injury markers, regulate liver inflammatory responses, and reduce the inflammation and oxidative stress of acute lung injury. They particularly show potential application value in high‐risk situations such as cardiac surgery, elderly patients, and acute respiratory distress syndrome
Paper: Esketamine/Ketamine: Dual‐Action Mechanisms and Clinical Prospects beyond Anesthesia in Psychiatry, Immunology, and Oncology. Yinxin Wang, et al. Adv Sci (Weinh). 2026 Feb;13(7). PMC12866882, F6
Pathway figure: Esketamine/ketamine in immune inflammation
